# Rifamycin <=> Rifamycin B
KEGG reaction R06600

[Equation]
Rifamycin <=> Rifamycin B

[Compounds]
* Rifamycin B (C01848, C39H49NO14)
* Rifamycin (C12044, C37H47NO12)

[Substrate-product pairs]
* Rifamycin B / Rifamycin (RC01372)

[Pathways]
* Biosynthesis of ansamycins (map01051)

[Comment]
* unclear reaction
